Organism: Homo sapiens

Steps in order:

Step 1: Gbeta:gamma activation of PLC beta
G beta:gamma engages the PH domain of Phospholipase C beta, stimulating phospholipase activity, resulting in increased PIP2 hydrolysis.
Inputs: PLC-beta 1/2/3 [cytosol] + G-protein beta-gamma complex [plasma membrane]
Outputs: G-protein beta-gamma:PLC beta 1/2/3 [plasma membrane]
Where:
  PLC-beta 1/2/3 = any of PLCB1, PLCB2, PLCB3
  G-protein beta-gamma complex = complex of G-protein gamma subunit, GNB
  G-protein gamma subunit = any of GNG2, GNG3, GNG4, GNG5, GNG7, GNG8, GNGT2, GNG10, GNG11, GNG12, GNG13, GNGT1
  GNB = any of GNB1, GNB2, GNB3, GNB4, GNB5
  G-protein beta-gamma:PLC beta 1/2/3 = complex of PLC-beta 1/2/3, G-protein beta-gamma complex
Evidence (PubMed): 17115053, 15611108
Follows, from another pathway: Dissociation of the Prostacyclin receptor:Gs complex; Dissociation of the P2Y purinoceptor 12:Gi complex; Dissociation of the P2Y purinoceptor 1:Gq complex; Thrombin-activated PARs:Gq (active) dissociate; Thrombin-activated PARs:G12/13 (active) dissociate; The Ligand:GPCR:Gs complex dissociates; The Ligand:GPCR:Gi complex dissociates; The Ligand:GPCR:Gz complex dissociates; The Ligand:GPCR:Gq complex dissociates; The Ligand:GPCR:G12/13 complex dissociates; G-protein subunits dissociate from WNT:FZD complex
Leads to: step 2

Step 2: PLC beta-mediated PIP2 hydrolysis
Phospholipase C (PLC) isozymes are a group of related proteins that cleave the polar head group from inositol phospholipids, typically in response to signals from cell surface receptors. They hydrolyze the highly phosphorylated lipid phosphatidylinositol 4,5-bisphosphate (PIP2) generating two products: inositol 1,4,5-trisphosphate (IP3), a universal calcium-mobilizing second messenger, and diacylglycerol (DAG), an activator of protein kinase C. PLC-beta isoforms are regulated by heterotrimeric GTP-binding proteins. PLC-beta 1 and 3 are widely expressed, with the highest concentrations found in (differing) specific regions of the brain. PLC-beta 2 is expressed at highest levels in cells of hematopoeitic origin; it is involved in leukocyte signaling and host defense. PLC-beta 4 is highly concentrated in cerebellar Purkinje and granule cells, the median geniculate body, whose axons terminate in the auditory cortex, and the lateral geniculate nucleus, where most retinal axons terminate in a visuotopic representation of each half of the visual field.
Inputs: PIP2 [plasma membrane]
Outputs: DAG [plasma membrane] + IP3 [cytosol]
Enzyme or catalyst: G-protein beta-gamma:PLC beta 1/2/3 [plasma membrane], C-type glycerophospholipase activity (EC 3.1.4.3)
Where:
  PIP2 = 1-phosphatidyl-1D-myo-inositol 4,5-bisphosphate(5-)
  DAG = 1,2-diacyl-sn-glycerol
  IP3 = 1D-myo-inositol 1,4,5-trisphosphate(6-)
Evidence (PubMed): 2841328, 11015615
Leads on, in another pathway, to: Activation of conventional Protein Kinase C; Calcium and Diacylglycerol activate CalDAG-GEFs (RasGRPs); Translocation and activation of PKC alpha in response to WNT signaling; Activation of Protein Kinase C novel isoforms; DAG activation of TRPC channels; DAG kinase produces phosphatidic acid from DAG; Binding of IP3 to IP3 receptor; IP3 binds to the IP3 receptor, opening the endoplasmic reticulum Ca2+ channel; DAG is metabolized by DAGL to 2-AG

Participating genes (20): GNB1, GNB2, GNB3, GNB4, GNB5, GNG10, GNG11, GNG12, GNG13, GNG2, GNG3, GNG4, GNG5, GNG7, GNG8, GNGT1, GNGT2, PLCB1, PLCB2, PLCB3

Name of the pathway: G beta:gamma signalling through PLC beta
Reactome R-HSA-418217

Parent pathway: G-protein beta:gamma signalling

Phospholipase C beta (PLCbeta) isoforms are activated by G-protein beta:gamma in the order PLCB3 > PLCB2 > PLCB1. Gbeta:gamma binds to the pleckstrin homology domain of PLC beta, increasing phospholipase activity and leading to increased hydrolysis of PIP2 to DAG and IP3.
Evidence (PubMed): 8383116